Organism: Schizosaccharomyces pombe
Source: Gene Ontology annotations (PomBase)

Activated targets (1):
- tor2 (SPBC216.07c), TORC1 serine/threonine protein kinase Tor2: target of protein serine/threonine kinase activator activity, experiment, during or as part of response to amino acid, positive regulation of TORC1 signaling, PMID 22344254; target of protein serine/threonine kinase activator activity, experiment, during or as part of response to amino acid, positive regulation of TORC1 signaling, PMID 29199950

Protein: gtr2
Regulator gene: SPCC777.05, RagC/D GTPase Gtr2
